Kinase: IRAK4 (interleukin 1 receptor associated kinase 4)
Organism: Homo sapiens
Source: PhosphoSitePlus kinase-substrate dataset
Notation: residue and position, then seven residues on each side, with modifiable residues in lower case

Substrates (4):
- PELI1 (pellino E3 ubiquitin protein ligase 1): T80 DQHsIsYtLsRAQtV in Pellino (in vitro); T288 QCPVGFNtLAFPsMk in Pellino (in vitro); T127 GSQSNsDtQSVQSTI in Pellino (in vitro); S82 HsIsYtLsRAQtVVV in Pellino (in vitro); S70 PQAAKAIsNKDQHsI in Pellino (in vitro); S78 NKDQHsIsYtLsRAQ in Pellino (in vitro); T86 YtLsRAQtVVVEYTH in Pellino (in vitro); S293 FNtLAFPsMkRkDVV in Pellino (in vitro); S76 IsNKDQHsIsYtLsR in Pellino (in vitro)
- IRAK1 (interleukin 1 receptor associated kinase 1): S376 GSsPsQssMVARtQT in Pkinase (in vitro); T387 RtQTVRGtLAYLPEE in Pkinase (in vitro)
- NCF1 (neutrophil cytosolic factor 1): S348 PGPQsPGsPLEEERQ (in vitro); T356 PLEEERQtQRsKPQP (in vivo and in vitro); S320 QRsRKRLsQDAYRRN in NECFESHC (in vivo and in vitro); S370 PAVPPRPsADLILNR in p47_phox_C (in vitro); S288 QKsGQDVsQAQRQIK in NECFESHC (in vivo and in vitro); T153 KSTATDItGPIILQT (in vitro); S345 QARPGPQsPGsPLEE (in vivo and in vitro); T133 KLPTDNQtKKPEtyL (in vivo and in vitro); T138 NQtKKPEtyLMPKDG (in vitro); S359 EERQtQRsKPQPAVP in p47_phox_C (in vitro)
- IRAK4 (interleukin 1 receptor associated kinase 4): T345 kFAQtVMtsRIVGTt in PK_Tyr_Ser-Thr (in vivo and in vitro); T209 KGYVNNttVAVKKLA in PK_Tyr_Ser-Thr (in vitro); S8 MNkPItPsTYVRCLN (in vitro); S346 FAQtVMtsRIVGTtA in PK_Tyr_Ser-Thr (in vivo and in vitro); T342 AsEkFAQtVMtsRIV in PK_Tyr_Ser-Thr (in vivo and in vitro); T352 tsRIVGTtAYMAPEA in PK_Tyr_Ser-Thr (in vitro); T208 YKGYVNNttVAVKKL in PK_Tyr_Ser-Thr (in vitro); T6 __MNkPItPsTYVRC (in vitro); S151 SYMPPDsssPENKsL (in vitro); S152 YMPPDsssPENKsLE (in vitro); S114 KTANTLPskEAITVQ (in vitro); S150 QSYMPPDsssPENKs (in vitro)
